EC 1.1.1.288, xanthoxin dehydrogenase (SABIO-RK enzyme)
Other names: xanthoxin:NAD+ oxidoreductase; xanthoxin oxidase; ABA2
Class: Oxidoreductases > Acting on the CH-OH group of donors > With NAD(+) or NADP(+) as acceptor

Reactions measured:
- NAD+ + Xanthoxin <-> NADH + H+ + Abscisic aldehyde